SNF.ode (SBML model, repository matthiaskoenig/sbmlutils)

XPP model
This model was converted from XPP ode format to SBML using sbmlutils-0.1.5a6.
########################################################################## # Simple model of circadian clock with SNF structure # Generated: 12-Sep-2012 00:39:32 # Generated by Jae Kyoung Kim and Daniel Forger by using SBtoolbox2 # This file can be used by XPPAUT for simulation and # bifurcation analysis. ##########################################################################
######################################################## # DIFFERENTIAL EQUATIONS ######################################################## M'=ao*(A-P-Kd+((A-P-Kd)^2+4*A*Kd)^0.5)/(2*A)-bo*M Pc'=at*M-bt*Pc P'=ah*Pc-bh*P
######################################################## # PARAMETERS ######################################################## param ao=1 param at=1 param ah=1 param bo=1 param bt=1 param bh=1 param A=0.0659 param Kd=1e-05
######################################################## # FUNCTIONS ######################################################## power(x,y)=x^y
######################################################## # INITIAL CONDITIONS ######################################################## M(0)=0.1 Pc(0)=0.1 P(0)=0.1
######################################################## # INTEGRATOR SETTINGS AND DONE ######################################################## @ method=stiff @ bounds=100000 @ maxstor=20000 done
This file has been produced by sbmlutils.
Copyright © 2017 Matthias Koenig
Redistribution and use of any part of this model, with or without modification, are permitted provided that the following conditions are met:
Redistributions of this SBML file must retain the above copyright notice, this list of conditions and the following disclaimer.
Redistributions in a different form must reproduce the above copyright notice, this list of conditions and the following disclaimer in the documentation and/or other materials provided with the distribution.


Rules and equations
- d(m)/dt = ao * (a - p - kd + ((a - p - kd)^2 + 4 * a * kd)^0.5) / (2 * a) - bo * m
- d(pc)/dt = at * m - bt * pc
- d(p)/dt = ah * pc - bh * p
- t = time

Functions
- max(x, y) = {x if x > y; otherwise y}
- min(x, y) = {x if x < y; otherwise y}
- heav(x) = {0 if x < 0; 0.5 if x = 0; 1 if x > 0; otherwise 0}
- mod(x, y) = {x - y * ceiling(x / y) if x < 0 xor y < 0; otherwise x - y * floor(x / y)}

Parameters
ao (ao = 1) = 1; at (at = 1) = 1; ah (ah = 1) = 1; bo (bo = 1) = 1; bt (bt = 1) = 1; bh (bh = 1) = 1; a (a = 0.0659) = 0.0659; kd (kd = 1e-05) = 1e-05; m (m = 0.1) = 0.1; pc (pc = 0.1) = 0.1; p (p = 0.1) = 0.1